Candidate Mus musculus genes, from OCR of the figure and alias matching: Aft, tp, dp

Caption: Drugs that target the prostacyclin pathway. a) Routes of administration, and b) target receptors and adverse events [, , , ]. Key tissues associated with known adverse effects are listed. #: approved only by the US Food and Drug Administration; ¶: approved only in Japan and South Korea; +: approved only in New Zealand; §: this pump is an innovation that is not yet widely available.
Paper: Recent advances in targeting the prostacyclin pathway in pulmonary arterial hypertension. Irene M. Lang, et al. Eur Respir Rev. 2015 Dec;24(138):630-641. PMC9487617, F3
Pathway figure: Recent advances in targeting the prostacyclin pathway in pulmonary arterial hypertension
